# Pyridoxal 5'-phosphate synthase subunit PdxS (gene PDXS, UniProt Q6A948, HMDBP13050); also called PLP synthase subunit PdxS, Pdx1

Organism: Cutibacterium acnes KPA171202
EC: 4.3.3.6
Specific function: Catalyzes the formation of pyridoxal 5'-phosphate from ribose 5-phosphate (RBP), glyceraldehyde 3-phosphate (G3P) and ammonia. The ammonia is provided by the PdxT subunit. Can also use ribulose 5-phosphate and dihydroxyacetone phosphate as substrates, resulting from enzyme-catalyzed isomerization of RBP and G3P, respectively.
Domains: SOR_SNZ (PF01680)

## Pathways
Biosynthesis of cofactors (map01240); pyridoxal 5'-phosphate biosynthesis; Vitamin B6 metabolism (map00750)

## Gene Ontology
Biological process: pyridoxal phosphate biosynthetic process
Molecular function: pyridoxal 5'-phosphate synthase (glutamine hydrolysing) activity

## References
PMID 15286373